Cyclic-2-3-Ribonucleoside-Monophosphates (cpd26762) in ModelSEED biochemistry

formula C5H7O6PR, charge -1; SMILES *[C@@H]1O[C@H](CO)[C@H]2OP(=O)([O-])O[C@H]21

Synonyms: a ribonucleoside 2',3'-cyclic phosphate

MetaCyc Cyclic-2-3-Ribonucleoside-Monophosphates

Consumed in:
- H2O + Cyclic-2-3-Ribonucleoside-Monophosphates <=> H+ + 2-Prime-Ribonucleoside-Monophosphates (rxn17865, EC 3.1.4.37)
- H2O + Cyclic-2-3-Ribonucleoside-Monophosphates <=> H+ + 3-Prime-Ribonucleoside-Monophosphates (rxn19336, EC 3.1.4.16)
- H2O + Cyclic-2-3-Ribonucleoside-Monophosphates <=> H+ + 3-Phosphomonucleotides (rxn43360, EC 3.1.4.16)